Organism: Salmonella enterica subsp. enterica serovar Paratyphi A str. ATCC 9150
EC: 2.4.2.43
Specific function: Catalyzes the transfer of the L-Ara4N moiety of the glycolipid undecaprenyl phosphate-alpha-L-Ara4N to lipid A. The modified arabinose is attached to lipid A and is required for resistance to polymyxin and cationic antimicrobial peptides.
Domains: PMT (PF02366)

Pathways:
4-amino-4-deoxy-beta-L-arabinose-lipid A biosynthesis; Cationic antimicrobial peptide (CAMP) resistance (map01503); Lipopolysaccharide biosynthesis (map00540)

Associated metabolites:
Lipopolysaccharide; Polymyxin

Gene Ontology:
Biological process: protein O-linked glycosylation; lipid A biosynthetic process; lipopolysaccharide biosynthetic process
Cellular component: plasma membrane; integral to membrane
Molecular function: 4-amino-4-deoxy-L-arabinose transferase activity; mannosyltransferase activity

References:
PMID 15531882

Protein: Undecaprenyl phosphate-alpha-4-amino-4-deoxy-L-arabinose arabinosyl transferase (gene ARNT, UniProt Q5PNA8, HMDBP13760); also called 4-amino-4-deoxy-L-arabinose lipid A transferase, Lipid IV(A) 4-amino-4-deoxy-L-arabinosyltransferase, Undecaprenyl phosphate-alpha-L-Ara4N transferase